MNXR193682: reaction in the MetaNetX namespace

Reaction: PMF (MNXM01) [side 1] + beta-D-GalNAc-(1->3)-alpha-L-Rha-(1->4)-alpha-D-GlcNAc-(1->4)-beta-D-Gal-(1->3)-GalNAc-PP-Und (MNXM1132738) [side 2] = PMF (MNXM01) [side 2] + beta-D-GalNAc-(1->3)-alpha-L-Rha-(1->4)-alpha-D-GlcNAc-(1->4)-beta-D-Gal-(1->3)-GalNAc-PP-Und (MNXM1132738) [side 1]
Mass and charge balanced. Transport between compartments.
EC numbers: 7.5.99.a

The same reaction in each source database:
- MetaCyc RXN-22128: beta-D-GalNAc-(1->3)-alpha-L-Rha-(1->4)-alpha-D-GlcNAc-(1->4)-beta-D-Gal-(1->3)-GalNAc-PP-Und [inside] + H+ [outside] => beta-D-GalNAc-(1->3)-alpha-L-Rha-(1->4)-alpha-D-GlcNAc-(1->4)-beta-D-Gal-(1->3)-GalNAc-PP-Und [outside] + H+ [inside]
